RASGRP3 (Homo sapiens): relations recorded in PhosphoSitePlus

RASGRP3 has its phosphorylation controlled by PRKCD [PMID 15657177]; PRKCQ [PMID 12730099, 15657177].